Astrocytoma
Organism: Homo sapiens
Source: DisGeNet, disease

Members (29):
- ACVR1, AR, BRAF, DLL3, ERBB2, ESR1, ESR2, FGFR1, H3-3A, H3C11, HEY1, HEY2, HGF, HIF1A, IDH2, KIAA1549, KRAS, LATS1, LATS2, MET, MMP3, MMP9, NCOA3, NDRG1, NF1, NOTCH1, NOTCH2, NTRK2, PTPN11